Virtual Cell model: Brown et al 2011 Purkinje Biochem-Electrophysiol SCA (part 4 of 8)

This is the PPR Model, a simplified model of the cerebellar Purkinje neuron that combines electrophysiology with detailed biochemistry. This model accompanies the 2010 manuscript entitled "Virtual NEURON: a Strategy For Merged Biochemical and Electrophysiological Modeling" by Sherry-Ann Brown, Ion Moraru, James Schaff, and Leslie M. Loew.

The PPR model developed in NEURON can be accessed in ModelDb (http://senselab.med.yale.edu/ModelDb/) by searching for the authors. 

Compartment mapping to manuscript description in Figure 1b:

i - soma
ii - maindendite
iii - smoothdistaldendriteshort
iv - smoothdistaldendritelong
v - spinydistaldendrite
vi - adjacentdendrite
vii - spine
viii - IO1smoooth
ix - IO1spiny
x - IO2smooth
xi - IO2spiny
xii - IO3smooth
xiii - IO3spiny
xiv - IO4smooth
xv - IO4spiny
xvi - IO5spiny
xvii - IO6spiny

161. CalciumBuffering_SpinyDendrite1: (nothing) => Ca_shell_IO2sp [IO2sp]
   rate = (bufferon * (Ca_inf - Ca_shell_IO2sp) / taur)
   in IO2sp
162. KAGate_m_IO1smM: (nothing) => mKA_IO1smM [IO1smM]
   rate = (scaleGate * stim * (mKA_infin - mKA_IO1smM) / tau_mKA)
   with mKA_infin = (alpha_mKA / (alpha_mKA + beta_mKA)) molecules.um-2, tau_mKA = (1.0 / (q10 * (alpha_mKA + beta_mKA))) molecules.um-2.s-1, beta_mKA = (E / (F + exp(((G + Voltage_IO1smM) / H)))), H = 4 1, G = 30 1, F = 1 1, E = 0.49, alpha_mKA = (A / (B + exp(((C + Voltage_IO1smM) / D)))), D = -12 1, C = 27 1, B = 1 1, A = 1.4
   in IO1smM
163. CaTGate_m_IO1spM: (nothing) => mCaT_IO1spM [IO1spM]
   rate = (scaleGate * stim * (mCaT_infin - mCaT_IO1spM) / tau_mCaT)
   with mCaT_infin = (alpha_mCaT / (alpha_mCaT + beta_mCaT)) molecules.um-2, tau_mCaT = (1.0 / (q10 * (alpha_mCaT + beta_mCaT))) molecules.um-2.s-1, alpha_mCaT = (A / (B + exp(((C + Voltage_IO1spM) / D)))), D = -8 1, C = 21 1, B = 1 1, A = 2.6, beta_mCaT = (E / (F + exp(((G + Voltage_IO1spM) / H)))), H = 4 1, G = 40 1, F = 1 1, E = 0.18
   in IO1spM
164. CaD28k_med_adjacent dendrite: D28k_adjacent_dendrite [adjacent dendrite] + Ca_adjacent_dendrite [adjacent dendrite] <=> D28kB_adjacent_dendrite [adjacent dendrite]
   rate = (((Kf * D28k_adjacent_dendrite) * Ca_adjacent_dendrite) - (Kr * D28kB_adjacent_dendrite))
   with Kf = (43.5 * biochemOn) s-1.uM-1, Kr = (35.8 * biochemOn) s-1
   in adjacent dendrite
165. KDGate_m_spine: (nothing) => mKD_SM [SM]
   rate = (1000.0 * spineElectrophysiolon * stim * (mKD_infin - mKD_SM) / tau_mKD)
   with mKD_infin = (alpha_mKD / (alpha_mKD + beta_mKD)) molecules.um-2, tau_mKD = (10.0 / (q10 * (alpha_mKD + beta_mKD))) molecules.um-2.s-1, beta_mKD = (E / (F + exp(((G + v_SM) / H)))), H = 14.5 1, G = 99 1, F = 1 1, E = 35, alpha_mKD = (A / (B + exp(((C + v_SM) / D)))), D = -12.5 1, C = 17 1, B = 1 1, A = 8.5
   in SM
166. drive_pump_adjacent_dendrite: (nothing) => Ca_adjacent_dendrite [adjacent dendrite]
   rate = (pumpon * drive_pump)
   with drive_pump = - (Ca_adjacent_dendrite * kt / (Ca_adjacent_dendrite + kd)) uM.s-1, pumpon = 1 1
   in adjacent dendrite
167. KDGate_m_maindend: (nothing) => mKD_MM [MM]
   rate = (1000.0 * stim * (mKD_infin - mKD_MM) / tau_mKD)
   with mKD_infin = (alpha_mKD / (alpha_mKD + beta_mKD)) molecules.um-2, tau_mKD = (10.0 / (q10 * (alpha_mKD + beta_mKD))) molecules.um-2.s-1, beta_mKD = (E / (F + exp(((G + v_MM) / H)))), H = 14.5 1, G = 99 1, F = 1 1, E = 35, alpha_mKD = (A / (B + exp(((C + v_MM) / D)))), D = -12.5 1, C = 17 1, B = 1 1, A = 8.5
   in MM
168. KC3Gate_m_IO3spM: (nothing) => mKC3_IO3spM [IO3spM]
   rate = (1000.0 * stim * (mKC3_infin - mKC3_IO3spM) / tau_mKC3)
   with mKC3_infin = (7.5 / (7.5 + beta_mKC3)) molecules.um-2, tau_mKC3 = (1.0 / (7.5 + beta_mKC3)) molecules.um-2.s-1, beta_mKC3 = (E / (F + exp(((G + Voltage_IO3spM) / H)))) 1.0E-12 m2.item-1, H = 14.9 1, G = -35 1, F = 0 1, E = 0.11 1.0E-12 m2.s.item-1
   in IO3spM
169. KDGate_m_IO2smM: (nothing) => mKD_IO2smM [IO2smM]
   rate = (scaleGate * stim * (mKD_infin - mKD_IO2smM) / tau_mKD)
   with mKD_infin = (alpha_mKD / (alpha_mKD + beta_mKD)) molecules.um-2, tau_mKD = (10.0 / (q10 * (alpha_mKD + beta_mKD))) molecules.um-2.s-1, beta_mKD = (E / (F + exp(((G + Voltage_IO2smM) / H)))), H = 14.5 1, G = 99 1, F = 1 1, E = 35, alpha_mKD = (A / (B + exp(((C + Voltage_IO2smM) / D)))), D = -12.5 1, C = 17 1, B = 1 1, A = 8.5
   in IO2smM
170. NaFGateh_h_soma: (nothing) => hNaF_PM [PM]
   rate = (1000.0 * stim * (hNaF_infin - hNaF_PM) / tau_hNaF)
   with tau_hNaF = (1.0 / (q10 * (alpha_hNaF + beta_hNaF))), hNaF_infin = (alpha_hNaF / (alpha_hNaF + beta_hNaF)) molecules.um-2, beta_hNaF = (E / (F + exp(((G + v) / H)))), H = -18 1, G = -3 1, F = 0 1, E = 7.5, alpha_hNaF = (A / (B + exp(((C + v) / D)))), D = 10 1, C = 80 1, B = 1 1, A = 0.225
   in PM
171. CaP2Gate_m_IO4smM: (nothing) => mCaP2_IO4smM [IO4smM]
   rate = (1000.0 * stim * (mCaP2_infin - mCaP2_IO4smM) / tau_mCaP2)
   with mCaP2_infin = (alpha_mCaP2 / (alpha_mCaP2 + beta_mCaP2)) molecules.um-2, tau_mCaP2 = (1.0 / (q10 * (alpha_mCaP2 + beta_mCaP2))) molecules.um-2.s-1, beta_mCaP2 = (E / (F + exp(((G + Voltage_IO4smM) / H)))), H = 14.5 1, G = 74 1, F = 1 1, E = 35, alpha_mCaP2 = (A / (B + exp(((C + Voltage_IO4smM) / D)))), D = -12.5 1, C = -8 1, B = 1 1, A = 8.5
   in IO4smM
172. K23Gate_z_IO1spM: (nothing) => zK23_IO1spM [IO1spM]
   modifier: Ca_shell_IO1sp [IO1sp]
   rate = (scaleGate * stim * (zK23_infin - zK23_IO1spM) / tau_zK23)
   with zK23_infin = (1.0 / (1.0 + alpha_zK23)) molecules.um-2, alpha_zK23 = (20.0 / Ca_shell_IO1sp) 1.0E-24 m2.item-1
   in IO1spM
173. CaTGate_m_IO3spM: (nothing) => mCaT_IO3spM [IO3spM]
   rate = (1000.0 * stim * (mCaT_infin - mCaT_IO3spM) / tau_mCaT)
   with mCaT_infin = (alpha_mCaT / (alpha_mCaT + beta_mCaT)) molecules.um-2, tau_mCaT = (1.0 / (q10 * (alpha_mCaT + beta_mCaT))) molecules.um-2.s-1, alpha_mCaT = (A / (B + exp(((C + Voltage_IO3spM) / D)))), D = -8 1, C = 21 1, B = 1 1, A = 2.6, beta_mCaT = (E / (F + exp(((G + Voltage_IO3spM) / H)))), H = 4 1, G = 40 1, F = 1 1, E = 0.18
   in IO3spM
174. KMGate_m_IO5spM: (nothing) => mKM_IO5spM [IO5spM]
   rate = (1000.0 * stim * (mKM_infin - mKM_IO5spM) / tau_mKM)
   with mKM_infin = (1.0 / (1.0 + exp( - (0.1 * (35.0 + Voltage_IO5spM))))) molecules.um-2, tau_mKM = (200.0 / (3.3 * q10 * (exp((0.025 * (35.0 + Voltage_IO5spM))) + exp( - (0.05 * (35.0 + Voltage_IO5spM)))))) molecules.um-2.s-1
   in IO5spM
175. KhhGate_m_IO1smM: (nothing) => mKhh_IO1smM [IO1smM]
   rate = (scaleGate * stim * (mKhh_infin - mKhh_IO1smM) / tau_mKhh)
   with tau_mKhh = (1.0 / (q10 * (alpha_mKhh + beta_mKhh))) molecules.um-2.s-1, mKhh_infin = (alpha_mKhh / (alpha_mKhh + beta_mKhh)) molecules.um-2, beta_mKhh = (0.125 * exp( - (0.0125 * (65.0 + Voltage_IO1smM)))), alpha_mKhh = (0.01 * ((10.0 * (abs( - (0.1 * (55.0 + Voltage_IO1smM))) < 1.0E-6) * (1.0 + (0.05 * (55.0 + Voltage_IO1smM)))) - ((abs( - (0.1 * (55.0 + Voltage_IO1smM))) > 1.0E-6) * (55.0 + Voltage_IO1smM) / ( - 1.0 + exp( - (0.1 * (55.0 + Voltage_IO1smM)))))))
   in IO1smM
176. KDGate_m_IO4spM: (nothing) => mKD_IO4spM [IO4spM]
   rate = (1000.0 * stim * (mKD_infin - mKD_IO4spM) / tau_mKD)
   with mKD_infin = (alpha_mKD / (alpha_mKD + beta_mKD)) molecules.um-2, tau_mKD = (10.0 / (q10 * (alpha_mKD + beta_mKD))) molecules.um-2.s-1, beta_mKD = (E / (F + exp(((G + Voltage_IO4spM) / H)))), H = 14.5 1, G = 99 1, F = 1 1, E = 35, alpha_mKD = (A / (B + exp(((C + Voltage_IO4spM) / D)))), D = -12.5 1, C = 17 1, B = 1 1, A = 8.5
   in IO4spM
177. KDGate_h_IO4spM: (nothing) => hKD_IO4spM [IO4spM]
   rate = (1000.0 * stim * (hKD_infin - hKD_IO4spM) / tau_hKD)
   with hKD_infin = (alpha_hKD / (alpha_hKD + beta_hKD)) molecules.um-2, tau_hKD = (1.0 / (1.6 * q10 * (alpha_hKD + beta_hKD))) molecules.um-2.s-1, beta_hKD = (E / (F + exp(((G + Voltage_IO4spM) / H)))), H = -8 1, G = 83 1, F = 1 1, E = 0.0055, alpha_hKD = (A / (B + exp(((C + Voltage_IO4spM) / D)))), D = 8 1, C = 89 1, B = 1 1, A = 0.0015
   in IO4spM
178. PABCa_d: PABCa_spine [spine] => (nothing)
   modifier: PABCa_adjacent_dendrite [adjacent dendrite] (lowers the rate)
   rate = (0.75 * spineBiochemon * D * (PABCa_spine - PABCa_adjacent_dendrite) * (rneck ^ 2.0) / lneck / (rspine ^ 3.0))
   with D = 43 um2.s-1
   in spine
179. KMGate_m_IO2smM: (nothing) => mKM_IO2smM [IO2smM]
   rate = (scaleGate * stim * (mKM_infin - mKM_IO2smM) / tau_mKM)
   with mKM_infin = (1.0 / (1.0 + exp( - (0.1 * (35.0 + Voltage_IO2smM))))) molecules.um-2, tau_mKM = (200.0 / (3.3 * q10 * (exp((0.025 * (35.0 + Voltage_IO2smM))) + exp( - (0.05 * (35.0 + Voltage_IO2smM)))))) molecules.um-2.s-1
   in IO2smM
180. KDGate_h_smoothdistdenlong: (nothing) => hKD_smDlongM [smDlongM]
   rate = (1000.0 * stim * (hKD_infin - hKD_smDlongM) / tau_hKD)
   with hKD_infin = (alpha_hKD / (alpha_hKD + beta_hKD)) molecules.um-2, tau_hKD = (1.0 / (1.6 * q10 * (alpha_hKD + beta_hKD))) molecules.um-2.s-1, beta_hKD = (E / (F + exp(((G + Voltage_smDlongM) / H)))), H = -8 1, G = 83 1, F = 1 1, E = 0.0055, alpha_hKD = (A / (B + exp(((C + Voltage_smDlongM) / D)))), D = 8 1, C = 89 1, B = 1 1, A = 0.0015
   in smDlongM
181. CaTGate_m_maindend: (nothing) => mCaT_MM [MM]
   rate = (1000.0 * stim * (mCaT_infin - mCaT_MM) / tau_mCaT)
   with mCaT_infin = (alpha_mCaT / (alpha_mCaT + beta_mCaT)) molecules.um-2, tau_mCaT = (1.0 / (q10 * (alpha_mCaT + beta_mCaT))) molecules.um-2.s-1, alpha_mCaT = (A / (B + exp(((C + v_MM) / D)))), D = -8 1, C = 21 1, B = 1 1, A = 2.6, beta_mCaT = (E / (F + exp(((G + v_MM) / H)))), H = 4 1, G = 40 1, F = 1 1, E = 0.18
   in MM
182. CaTGate_h_IO6spM: (nothing) => hCaT_IO6spM [IO6spM]
   rate = (1000.0 * stim * (hCaT_infin - hCaT_IO6spM) / tau_hCaT)
   with hCaT_infin = (alpha_hCaT / (alpha_hCaT + beta_hCaT)) molecules.um-2, tau_hCaT = (1.0 / (q10 * (alpha_hCaT + beta_hCaT))) molecules.um-2.s-1, beta_hCaT = (E / (F + exp(((G + Voltage_IO6spM) / H)))), H = -10 1, G = 50 1, F = 1 1, E = 0.19, alpha_hCaT = (A / (B + exp(((C + Voltage_IO6spM) / D)))), D = 8 1, C = 40 1, B = 1 1, A = 0.0025
   in IO6spM
183. CaEGate_h_smoothdistdenshort: (nothing) => hCaE_smDshortM [smDshortM]
   rate = (1000.0 * stim * (hCaE_infin - hCaE_smDshortM) / tau_hCaE)
   with hCaE_infin = (alpha_hCaE / (alpha_hCaE + beta_hCaE)) molecules.um-2, tau_hCaE = (10.0 / (q10 * (alpha_hCaE + beta_hCaE))) molecules.um-2.s-1, beta_hCaE = (E / (F + exp(((G + Voltage_smDshortM) / H)))), H = -10 1, G = 42 1, F = 1 1, E = 0.19, alpha_hCaE = (A / (B + exp(((C + Voltage_smDshortM) / D)))), D = 8 1, C = 32 1, B = 1 1, A = 0.0025
   in smDshortM
184. KC3Gate_m_IO4smM: (nothing) => mKC3_IO4smM [IO4smM]
   rate = (1000.0 * stim * (mKC3_infin - mKC3_IO4smM) / tau_mKC3)
   with mKC3_infin = (7.5 / (7.5 + beta_mKC3)) molecules.um-2, tau_mKC3 = (1.0 / (7.5 + beta_mKC3)) molecules.um-2.s-1, beta_mKC3 = (E / (F + exp(((G + Voltage_IO4smM) / H)))) 1.0E-12 m2.item-1, H = 14.9 1, G = -35 1, F = 0 1, E = 0.11 1.0E-12 m2.s.item-1
   in IO4smM
185. CaEGate_h_adjden: (nothing) => hCaE_AM [AM]
   rate = (1000.0 * stim * (hCaE_infin - hCaE_AM) / tau_hCaE)
   with hCaE_infin = (alpha_hCaE / (alpha_hCaE + beta_hCaE)) molecules.um-2, tau_hCaE = (10.0 / (q10 * (alpha_hCaE + beta_hCaE))) molecules.um-2.s-1, beta_hCaE = (E / (F + exp(((G + v_AM) / H)))), H = -10 1, G = 42 1, F = 1 1, E = 0.19, alpha_hCaE = (A / (B + exp(((C + v_AM) / D)))), D = 8 1, C = 32 1, B = 1 1, A = 0.0025
   in AM
186. CaTGate_h_IO3spM: (nothing) => hCaT_IO3spM [IO3spM]
   rate = (1000.0 * stim * (hCaT_infin - hCaT_IO3spM) / tau_hCaT)
   with hCaT_infin = (alpha_hCaT / (alpha_hCaT + beta_hCaT)) molecules.um-2, tau_hCaT = (1.0 / (q10 * (alpha_hCaT + beta_hCaT))) molecules.um-2.s-1, beta_hCaT = (E / (F + exp(((G + Voltage_IO3spM) / H)))), H = -10 1, G = 50 1, F = 1 1, E = 0.19, alpha_hCaT = (A / (B + exp(((C + Voltage_IO3spM) / D)))), D = 8 1, C = 40 1, B = 1 1, A = 0.0025
   in IO3spM
187. KMGate_m_soma: (nothing) => mKM_PM [PM]
   rate = (1000.0 * stim * (mKM_infin - mKM_PM) / tau_mKM)
   with mKM_infin = (1.0 / (1.0 + exp( - (0.1 * (35.0 + v))))) molecules.um-2, tau_mKM = (200.0 / (3.3 * q10 * (exp((0.025 * (35.0 + v))) + exp( - (0.05 * (35.0 + v)))))) molecules.um-2.s-1
   in PM
188. CaEGate_m_IO4spM: (nothing) => mCaE_IO4spM [IO4spM]
   rate = (1000.0 * stim * (mCaE_infin - mCaE_IO4spM) / tau_mCaE)
   with mCaE_infin = (alpha_mCaE / (alpha_mCaE + beta_mCaE)) molecules.um-2, tau_mCaE = (4.0 / (q10 * (alpha_mCaE + beta_mCaE))) molecules.um-2.s-1, beta_mCaE = (E / (F + exp(((G + Voltage_IO4spM) / H)))), H = 4 1, G = 26 1, F = 1 1, E = 0.18, alpha_mCaE = (A / (B + exp(((C + Voltage_IO4spM) / D)))), D = -8 1, C = 7 1, B = 1 1, A = 2.6
   in IO4spM
189. KAGate_m_IO6spM: (nothing) => mKA_IO6spM [IO6spM]
   rate = (1000.0 * stim * (mKA_infin - mKA_IO6spM) / tau_mKA)
   with mKA_infin = (alpha_mKA / (alpha_mKA + beta_mKA)) molecules.um-2, tau_mKA = (1.0 / (q10 * (alpha_mKA + beta_mKA))) molecules.um-2.s-1, beta_mKA = (E / (F + exp(((G + Voltage_IO6spM) / H)))), H = 4 1, G = 30 1, F = 1 1, E = 0.49, alpha_mKA = (A / (B + exp(((C + Voltage_IO6spM) / D)))), D = -12 1, C = 27 1, B = 1 1, A = 1.4
   in IO6spM
190. KDGate_h_IO1smM: (nothing) => hKD_IO1smM [IO1smM]
   rate = (scaleGate * stim * (hKD_infin - hKD_IO1smM) / tau_hKD)
   with hKD_infin = (alpha_hKD / (alpha_hKD + beta_hKD)) molecules.um-2, tau_hKD = (1.0 / (1.6 * q10 * (alpha_hKD + beta_hKD))) molecules.um-2.s-1, beta_hKD = (E / (F + exp(((G + Voltage_IO1smM) / H)))), H = -8 1, G = 83 1, F = 1 1, E = 0.0055, alpha_hKD = (A / (B + exp(((C + Voltage_IO1smM) / D)))), D = 8 1, C = 89 1, B = 1 1, A = 0.0015
   in IO1smM
191. K23Gate_m_IO2spM: (nothing) => mK23_IO2spM [IO2spM]
   rate = (scaleGate * stim * (mK23_infin - mK23_IO2spM) / tau_mK23)
   with mK23_infin = (25.0 / (25.0 + beta_mK23)), tau_mK23 = (1.0 / (25.0 + beta_mK23)), beta_mK23 = (E / (F + exp(((G + Voltage_IO2spM) / H)))), H = 10 1, G = 5 1, F = 0 1, E = 0.075 1.0E-12 m2.s.item-1
   in IO2spM
192. CaP2Gate_m_spinydistden: (nothing) => mCaP2_spDM [spDM]
   rate = (1000.0 * stim * (mCaP2_infin - mCaP2_spDM) / tau_mCaP2)
   with mCaP2_infin = (alpha_mCaP2 / (alpha_mCaP2 + beta_mCaP2)) molecules.um-2, tau_mCaP2 = (1.0 / (q10 * (alpha_mCaP2 + beta_mCaP2))), beta_mCaP2 = (E / (F + exp(((G + v_spinyDM) / H)))), H = 14.5 1, G = 74 1, F = 1 1, E = 35, alpha_mCaP2 = (A / (B + exp(((C + v_spinyDM) / D)))), v_spinyDM = Voltage_spDM mV, D = -12.5 1, C = -8 1, B = 1 1, A = 8.5
   in spDM
193. CaEGate_m_IO1spM: (nothing) => mCaE_IO1spM [IO1spM]
   rate = (scaleGate * stim * (mCaE_infin - mCaE_IO1spM) / tau_mCaE)
   with mCaE_infin = (alpha_mCaE / (alpha_mCaE + beta_mCaE)) molecules.um-2, tau_mCaE = (4.0 / (q10 * (alpha_mCaE + beta_mCaE))) molecules.um-2.s-1, beta_mCaE = (E / (F + exp(((G + Voltage_IO1spM) / H)))), H = 4 1, G = 26 1, F = 1 1, E = 0.18, alpha_mCaE = (A / (B + exp(((C + Voltage_IO1spM) / D)))), D = -8 1, C = 7 1, B = 1 1, A = 2.6
   in IO1spM
194. KMGate_m_IO4smM: (nothing) => mKM_IO4smM [IO4smM]
   rate = (1000.0 * stim * (mKM_infin - mKM_IO4smM) / tau_mKM)
   with mKM_infin = (1.0 / (1.0 + exp( - (0.1 * (35.0 + Voltage_IO4smM))))) molecules.um-2, tau_mKM = (200.0 / (3.3 * q10 * (exp((0.025 * (35.0 + Voltage_IO4smM))) + exp( - (0.05 * (35.0 + Voltage_IO4smM)))))) molecules.um-2.s-1
   in IO4smM
195. KDGate_h_IO2smM: (nothing) => hKD_IO2smM [IO2smM]
   rate = (scaleGate * stim * (hKD_infin - hKD_IO2smM) / tau_hKD)
   with hKD_infin = (alpha_hKD / (alpha_hKD + beta_hKD)) molecules.um-2, tau_hKD = (1.0 / (1.6 * q10 * (alpha_hKD + beta_hKD))) molecules.um-2.s-1, beta_hKD = (E / (F + exp(((G + Voltage_IO2smM) / H)))), H = -8 1, G = 83 1, F = 1 1, E = 0.0055, alpha_hKD = (A / (B + exp(((C + Voltage_IO2smM) / D)))), D = 8 1, C = 89 1, B = 1 1, A = 0.0015
   in IO2smM
196. CaEGate_m_IO3spM: (nothing) => mCaE_IO3spM [IO3spM]
   rate = (1000.0 * stim * (mCaE_infin - mCaE_IO3spM) / tau_mCaE)
   with mCaE_infin = (alpha_mCaE / (alpha_mCaE + beta_mCaE)) molecules.um-2, tau_mCaE = (4.0 / (q10 * (alpha_mCaE + beta_mCaE))) molecules.um-2.s-1, beta_mCaE = (E / (F + exp(((G + Voltage_IO3spM) / H)))), H = 4 1, G = 26 1, F = 1 1, E = 0.18, alpha_mCaE = (A / (B + exp(((C + Voltage_IO3spM) / D)))), D = -8 1, C = 7 1, B = 1 1, A = 2.6
   in IO3spM
197. KDGate_m_smoothdistdenshort: (nothing) => mKD_smDshortM [smDshortM]
   rate = (1000.0 * stim * (mKD_infin - mKD_smDshortM) / tau_mKD)
   with mKD_infin = (alpha_mKD / (alpha_mKD + beta_mKD)) molecules.um-2, tau_mKD = (10.0 / (q10 * (alpha_mKD + beta_mKD))) molecules.um-2.s-1, beta_mKD = (E / (F + exp(((G + Voltage_smDshortM) / H)))), H = 14.5 1, G = 99 1, F = 1 1, E = 35, alpha_mKD = (A / (B + exp(((C + Voltage_smDshortM) / D)))), D = -12.5 1, C = 17 1, B = 1 1, A = 8.5
   in smDshortM
198. K23Gate_m_IO1spM: (nothing) => mK23_IO1spM [IO1spM]
   rate = (scaleGate * stim * (mK23_infin - mK23_IO1spM) / tau_mK23)
   with mK23_infin = (25.0 / (25.0 + beta_mK23)), tau_mK23 = (1.0 / (25.0 + beta_mK23)), beta_mK23 = (E / (F + exp(((G + Voltage_IO1spM) / H)))), H = 10 1, G = 5 1, F = 0 1, E = 0.075 1.0E-12 m2.s.item-1
   in IO1spM
199. PA_Mg: PA_spine [spine] + Mg_spine [spine] <=> PABMg_spine [spine]
   rate = (((Kf * PA_spine) * Mg_spine) - (Kr * PABMg_spine))
   with Kf = (0.8 * spineBiochemon) s-1.uM-1, Kr = (25.0 * spineBiochemon) s-1
   in spine
200. KC3Gate_z_spinydistden: (nothing) => zKC3_spDM [spDM]
   modifiers: Ca_shell_spiny_distal_dendrite [spiny distal dendrite], Ca_spiny_distal_dendrite [spiny distal dendrite]
   rate = (1000.0 * stim * (zKC3_infin - zKC3_spDM) / tau_zKC3)
   with zKC3_infin = (1.0 / (1.0 + alpha_zKC3)) molecules.um-2, alpha_zKC3 = (400.0 / (Ca_shell_spiny_distal_dendrite + Ca_spiny_distal_dendrite - Ca_basal)) 1.0E-12 m2.item-1
   in spDM
201. KDGate_m_IO3smM: (nothing) => mKD_IO3smM [IO3smM]
   rate = (1000.0 * stim * (mKD_infin - mKD_IO3smM) / tau_mKD)
   with mKD_infin = (alpha_mKD / (alpha_mKD + beta_mKD)) molecules.um-2, tau_mKD = (10.0 / (q10 * (alpha_mKD + beta_mKD))) molecules.um-2.s-1, beta_mKD = (E / (F + exp(((G + Voltage_IO3smM) / H)))), H = 14.5 1, G = 99 1, F = 1 1, E = 35, alpha_mKD = (A / (B + exp(((C + Voltage_IO3smM) / D)))), D = -12.5 1, C = 17 1, B = 1 1, A = 8.5
   in IO3smM
202. KMGate_m_IO3smM: (nothing) => mKM_IO3smM [IO3smM]
   rate = (1000.0 * stim * (mKM_infin - mKM_IO3smM) / tau_mKM)
   with mKM_infin = (1.0 / (1.0 + exp( - (0.1 * (35.0 + Voltage_IO3smM))))) molecules.um-2, tau_mKM = (200.0 / (3.3 * q10 * (exp((0.025 * (35.0 + Voltage_IO3smM))) + exp( - (0.05 * (35.0 + Voltage_IO3smM)))))) molecules.um-2.s-1
   in IO3smM
203. K23Gate_z_spine: (nothing) => zK23_SM [SM]
   modifier: Ca_spine [spine]
   rate = (1000.0 * spineElectrophysiolon * stim * (zK23_infin - zK23_SM) / tau_zK23)
   with zK23_infin = (1.0 / (1.0 + alpha_zK23)) molecules.um-2, alpha_zK23 = (0.2 / Ca_spine) 1.0E-12 m2.item-1
   in SM
204. KAGate_h_smoothdistdenlong: (nothing) => hKA_smDlongM [smDlongM]
   rate = (1000.0 * stim * (hKA_infin - hKA_smDlongM) / tau_hKA)
   with tau_hKA = (1.0 / (q10 * (alpha_hKA + beta_hKA))), hKA_infin = (alpha_hKA / (alpha_hKA + beta_hKA)) molecules.um-2, beta_hKA = (E / (F + exp(((G + Voltage_smDlongM) / H)))), H = -10 1, G = 13 1, F = 1 1, E = 1.3, alpha_hKA = (A / (B + exp(((C + Voltage_smDlongM) / D)))), D = 8 1, C = 50 1, B = 1 1, A = 0.0175
   in smDlongM
205. KhhGate_m_maindend: (nothing) => mKhh_MM [MM]
   rate = (1000.0 * stim * (mKhh_infin - mKhh_MM) / tau_mKhh)
   with tau_mKhh = (1.0 / (q10 * (alpha_mKhh + beta_mKhh))) molecules.um-2.s-1, mKhh_infin = (alpha_mKhh / (alpha_mKhh + beta_mKhh)) molecules.um-2, beta_mKhh = (0.125 * exp( - (0.0125 * (65.0 + v_MM)))), alpha_mKhh = (0.01 * ((10.0 * (abs( - (0.1 * (55.0 + v_MM))) < 1.0E-6) * (1.0 + (0.05 * (55.0 + v_MM)))) - ((abs( - (0.1 * (55.0 + v_MM))) > 1.0E-6) * (55.0 + v_MM) / ( - 1.0 + exp( - (0.1 * (55.0 + v_MM)))))))
   in MM
206. KDGate_h_smoothdistdenshort: (nothing) => hKD_smDshortM [smDshortM]
   rate = (1000.0 * stim * (hKD_infin - hKD_smDshortM) / tau_hKD)
   with hKD_infin = (alpha_hKD / (alpha_hKD + beta_hKD)) molecules.um-2, tau_hKD = (1.0 / (1.6 * q10 * (alpha_hKD + beta_hKD))) molecules.um-2.s-1, beta_hKD = (E / (F + exp(((G + Voltage_smDshortM) / H)))), H = -8 1, G = 83 1, F = 1 1, E = 0.0055, alpha_hKD = (A / (B + exp(((C + Voltage_smDshortM) / D)))), D = 8 1, C = 89 1, B = 1 1, A = 0.0015
   in smDshortM
207. CalciumBuffering_smooth_distal_dendrite_long: (nothing) => Ca_shell_smooth_distal_dendrite_long [smooth distal dendrite long]
   rate = (bufferon * (Ca_inf - Ca_shell_smooth_distal_dendrite_long) / taur)
   in smooth distal dendrite long
208. KC3Gate_m_IO2smM: (nothing) => mKC3_IO2smM [IO2smM]
   rate = (scaleGate * stim * (mKC3_infin - mKC3_IO2smM) / tau_mKC3)
   with mKC3_infin = (7.5 / (7.5 + beta_mKC3)) molecules.um-2, tau_mKC3 = (1.0 / (7.5 + beta_mKC3)) molecules.um-2.s-1, beta_mKC3 = (E / (F + exp(((G + Voltage_IO2smM) / H)))) 1.0E-12 m2.item-1, H = 14.9 1, G = -35 1, F = 0 1, E = 0.11 1.0E-24 m2.s.item-1
   in IO2smM
209. KDGate_m_smoothdistdenlong: (nothing) => mKD_smDlongM [smDlongM]
   rate = (1000.0 * stim * (mKD_infin - mKD_smDlongM) / tau_mKD)
   with mKD_infin = (alpha_mKD / (alpha_mKD + beta_mKD)) molecules.um-2, tau_mKD = (10.0 / (q10 * (alpha_mKD + beta_mKD))) molecules.um-2.s-1, beta_mKD = (E / (F + exp(((G + Voltage_smDlongM) / H)))), H = 14.5 1, G = 99 1, F = 1 1, E = 35, alpha_mKD = (A / (B + exp(((C + Voltage_smDlongM) / D)))), D = -12.5 1, C = 17 1, B = 1 1, A = 8.5
   in smDlongM
210. CaTGate_h_IO2smM: (nothing) => hCaT_IO2smM [IO2smM]
   rate = (scaleGate * stim * (hCaT_infin - hCaT_IO2smM) / tau_hCaT)
   with hCaT_infin = (alpha_hCaT / (alpha_hCaT + beta_hCaT)) molecules.um-2, tau_hCaT = (1.0 / (q10 * (alpha_hCaT + beta_hCaT))) molecules.um-2.s-1, beta_hCaT = (E / (F + exp(((G + Voltage_IO2smM) / H)))), H = -10 1, G = 50 1, F = 1 1, E = 0.19, alpha_hCaT = (A / (B + exp(((C + Voltage_IO2smM) / D)))), D = 8 1, C = 40 1, B = 1 1, A = 0.0025
   in IO2smM
211. CaP2Gate_m_IO1smM: (nothing) => mCaP2_IO1smM [IO1smM]
   rate = (scaleGate * stim * (mCaP2_infin - mCaP2_IO1smM) / tau_mCaP2)
   with mCaP2_infin = (alpha_mCaP2 / (alpha_mCaP2 + beta_mCaP2)) molecules.um-2, tau_mCaP2 = (1.0 / (q10 * (alpha_mCaP2 + beta_mCaP2))) molecules.um-2.s-1, beta_mCaP2 = (E / (F + exp(((G + Voltage_IO1smM) / H)))), H = 14.5 1, G = 74 1, F = 1 1, E = 35, alpha_mCaP2 = (A / (B + exp(((C + Voltage_IO1smM) / D)))), D = -12.5 1, C = -8 1, B = 1 1, A = 8.5
   in IO1smM
212. PA_Ca_adjacent dendrite: PA_adjacent_dendrite [adjacent dendrite] + Ca_adjacent_dendrite [adjacent dendrite] <=> PABCa_adjacent_dendrite [adjacent dendrite]
   rate = (((Kf * PA_adjacent_dendrite) * Ca_adjacent_dendrite) - (Kr * PABCa_adjacent_dendrite))
   with Kf = (107.0 * biochemOn) s-1.uM-1, Kr = (0.95 * biochemOn) s-1
   in adjacent dendrite
213. K23Gate_z_IO1smM: (nothing) => zK23_IO1smM [IO1smM]
   modifier: Ca_shell_IO1sm [IO1sm]
   rate = (scaleGate * stim * (zK23_infin - zK23_IO1smM) / tau_zK23)
   with zK23_infin = (1.0 / (1.0 + alpha_zK23)) molecules.um-2, alpha_zK23 = (20.0 / Ca_shell_IO1sm) 9.0E-13 m2.item-1
   in IO1smM
214. PA_Ca: PA_spine [spine] + Ca_spine [spine] <=> PABCa_spine [spine]
   rate = (((Kf * PA_spine) * Ca_spine) - (Kr * PABCa_spine))
   with Kf = (107.0 * spineBiochemon) s-1.uM-1, Kr = (0.95 * spineBiochemon) s-1
   in spine
215. KDGate_h_IO6spM: (nothing) => hKD_IO6spM [IO6spM]
   rate = (1000.0 * stim * (hKD_infin - hKD_IO6spM) / tau_hKD)
   with hKD_infin = (alpha_hKD / (alpha_hKD + beta_hKD)) molecules.um-2, tau_hKD = (1.0 / (1.6 * q10 * (alpha_hKD + beta_hKD))) molecules.um-2.s-1, beta_hKD = (E / (F + exp(((G + Voltage_IO6spM) / H)))), H = -8 1, G = 83 1, F = 1 1, E = 0.0055, alpha_hKD = (A / (B + exp(((C + Voltage_IO6spM) / D)))), D = 8 1, C = 89 1, B = 1 1, A = 0.0015
   in IO6spM
216. drive_channel_spine: (nothing) => Ca_spine [spine]
   modifiers: Ca_Extracellular [Extracellular], mCaT_SM [SM], hCaT_SM [SM], mCaE_SM [SM], hCaE_SM [SM]
   rate = drive_channel
   with drive_channel = ((Ica_SM + Iexch_SM) / (2.0 * _F_nmol_)) uM.s-1, Ica_SM = ((gCaP2 * (VCaP2 - Voltage_SM)) + (gCaT * (VCaT - Voltage_SM)) + (gCaE * (VCaE - Voltage_SM))) pA.um-2, Iexch_SM = (((Ca_Extracellular * c1 * exp((E1 * Voltage_SM))) - (Ca_spine * c2 * exp( - (Voltage_SM * E2)))) * k * kglobaladjust * unitscale) pA.um-2, gCaT = (gCaTmax * mCaT_SM * hCaT_SM) nS.um-2, gCaE = (gCaEmax * mCaE_SM * hCaE_SM) nS.um-2
   in spine
217. KMGate_m_smoothdistdenshort: (nothing) => mKM_smDshortM [smDshortM]
   rate = (1000.0 * stim * (mKM_infin - mKM_smDshortM) / tau_mKM)
   with mKM_infin = (1.0 / (1.0 + exp( - (0.1 * (35.0 + Voltage_smDshortM))))) molecules.um-2, tau_mKM = (200.0 / (3.3 * q10 * (exp((0.025 * (35.0 + Voltage_smDshortM))) + exp( - (0.05 * (35.0 + Voltage_smDshortM)))))) molecules.um-2.s-1
   in smDshortM
218. KhhGate_m_spinydistden: (nothing) => mKhh_spDM [spDM]
   rate = (1000.0 * stim * (mKhh_infin - mKhh_spDM) / tau_mKhh)
   with tau_mKhh = (1.0 / (q10 * (alpha_mKhh + beta_mKhh))) molecules.um-2.s-1, mKhh_infin = (alpha_mKhh / (alpha_mKhh + beta_mKhh)) molecules.um-2, beta_mKhh = (0.125 * exp( - (0.0125 * (65.0 + v_spinyDM)))), alpha_mKhh = (0.01 * ((10.0 * (abs( - (0.1 * (55.0 + v_spinyDM))) < 1.0E-6) * (1.0 + (0.05 * (55.0 + v_spinyDM)))) - ((abs( - (0.1 * (55.0 + v_spinyDM))) > 1.0E-6) * (55.0 + v_spinyDM) / ( - 1.0 + exp( - (0.1 * (55.0 + v_spinyDM))))))), v_spinyDM = Voltage_spDM mV
   in spDM
219. KAGate_m_adjden: (nothing) => mKA_AM [AM]
   rate = (1000.0 * stim * (mKA_infin - mKA_AM) / tau_mKA)
   with mKA_infin = (alpha_mKA / (alpha_mKA + beta_mKA)) molecules.um-2, tau_mKA = (1.0 / (q10 * (alpha_mKA + beta_mKA))), beta_mKA = (E / (F + exp(((G + v_AM) / H)))), H = 4 1, G = 30 1, F = 1 1, E = 0.49, alpha_mKA = (A / (B + exp(((C + v_AM) / D)))), D = -12 1, C = 27 1, B = 1 1, A = 1.4
   in AM
220. PABMg_deg_adjacent_dendrite: PABMg_adjacent_dendrite [adjacent dendrite] => (nothing)
   modifier: PABMg_spine [spine]
   rate = (biochemOn * ((D * (rneck ^ 2.0) * (PABMg_adjacent_dendrite - PABMg_spine) / lneck / (r_d ^ 2.0) / l_star) + (D * (PABMg_adjacent_dendrite - PABMg_F) / l_star / lc)))
   with D = 43 um2.s-1, PABMg_F = 60.4722 uM
   in adjacent dendrite
221. KC3Gate_z_maindend: (nothing) => zKC3_MM [MM]
   modifier: Ca_shell_main_dendrite [main dendrite]
   rate = (1000.0 * stim * (zKC3_infin - zKC3_MM) / tau_zKC3)
   with zKC3_infin = (1.0 / (1.0 + alpha_zKC3)) molecules.um-2, alpha_zKC3 = (400.0 / Ca_shell_main_dendrite) 1.0E-12 m2.item-1
   in MM
222. KC3Gate_m_smoothdistdenshort: (nothing) => mKC3_smDshortM [smDshortM]
   rate = (1000.0 * stim * (mKC3_infin - mKC3_smDshortM) / tau_mKC3)
   with mKC3_infin = (7.5 / (7.5 + beta_mKC3)) molecules.um-2, tau_mKC3 = (1.0 / (7.5 + beta_mKC3)) molecules.um-2.s-1, beta_mKC3 = (E / (F + exp(((G + Voltage_smDshortM) / H)))) 1.0E-12 m2.item-1, H = 14.9 1, G = -35 1, F = 0 1, E = 0.11 1.0E-12 m2.s.item-1
   in smDshortM
223. KAGate_h_IO4smM: (nothing) => hKA_IO4smM [IO4smM]
   rate = (1000.0 * stim * (hKA_infin - hKA_IO4smM) / tau_hKA)
   with tau_hKA = (1.0 / (q10 * (alpha_hKA + beta_hKA))) molecules.um-2.s-1, hKA_infin = (alpha_hKA / (alpha_hKA + beta_hKA)) molecules.um-2, beta_hKA = (E / (F + exp(((G + Voltage_IO4smM) / H)))), H = -10 1, G = 13 1, F = 1 1, E = 1.3, alpha_hKA = (A / (B + exp(((C + Voltage_IO4smM) / D)))), D = 8 1, C = 50 1, B = 1 1, A = 0.0175
   in IO4smM
224. K23Gate_m_spinydistden: (nothing) => mK23_spDM [spDM]
   rate = (1000.0 * stim * (mK23_infin - mK23_spDM) / tau_mK23)
   with mK23_infin = (25.0 / (25.0 + beta_mK23)), tau_mK23 = (1.0 / (25.0 + beta_mK23)), beta_mK23 = (E / (F + exp(((G + v_spinyDM) / H)))), H = 10 1, G = 5 1, F = 0 1, E = 0.075 1.0E-24 m2.s.item-1, v_spinyDM = Voltage_spDM mV
   in spDM